C1S: innate immunity interactions
Curated in InnateDB. Organism: Homo sapiens.

- C1R physically interacts with C1S (physical interaction). surface plasmon resonance, PMID 10092586; pull down, PMID 10092586
- C1S physically interacts with C4A (physical interaction; C1S as enzyme, C4A as enzyme target). surface plasmon resonance, PMID 22949645
- C1S physically interacts with SERPING1 (physical interaction). comigration in sds page, PMID 17488724
- Cleavage reaction involving C1S and C2 (cleavage; C1S as enzyme, C2 as enzyme target). protease assay, PMID 2244876; protease assay, PMID 11527969
- Cleavage reaction involving C1S and C4A (cleavage reaction; C1S as enzyme, C4A as enzyme target). cleavage assay, PMID 22949645
- Cleavage reaction involving C1S and C4B (cleavage; C1S as enzyme, C4B as enzyme target). protease assay, PMID 9422791
- Complex of 103 interactors (physical association). anti bait coimmunoprecipitation, peripheral blood, PMID 22278372